klhl12 (ZFIN:ZDB-GENE-041114-205)
Organism: Danio rerio
Type: Gene Ontology causal activity model

Annotated activities:
- klhl12 acts causally upstream of or within anterior/posterior pattern specification [genetic interaction: PMID 16547521]
- klhl12 acts causally upstream of or within Wnt signaling pathway [mutant phenotype: PMID 16547521]
- klhl12 acts causally upstream of or within convergent extension involved in axis elongation [genetic interaction: PMID 16547521]